Text mining of the figure suggests these Homo sapiens genes: CS, LAT, RET

Caption: Central position of the locus coeruleus in relation to the acoustic startle reflex and pupillary light reflex pathways. Red: excitatory connections; blue: inhibitory connections. The acoustic startle response is triggered by a sound stimulus activating auditory receptors in the cochlea. Auditory signals are transmitted via two nuclei of auditory processing, the ventral cochlear nucleus and ventral nucleus of the lateral lemniscus, to a relay nucleus in the pontine reticular formation, nucleus reticularis pontis caudalis, which projects directly to bulbar and spinal motoneurones. The startle response consists of the sudden synchronized contraction of a large array of facial and skeletal muscles. The locus coeruleus has a facilitatory influence on the motor neurones via an excitatory noradrenergic output involving the stimulation of α1-adrenoceptors. Painful stimuli, via activation of the locus coeruleus can enhance the acoustic startle response (“sensitization”). The reflex response can also be enhanced by fear-conditioning via the amygdala. The lateral nucleus of the amygdala processes the association between aversive (painful) unconditioned (UCS) stimuli and neutral (e.g., light) conditioned (CS) stimuli, and the arising conditioned fear signal is transmitted, via the central nucleus of the amygdala, to the nucleus reticularis pontis caudalis, leading to the enhancement of the reflex response (“fear-potentiation”). The amygdala also projects to the locus coeruleus, whose activation by conditioned fear contributes to the fear-potentiation of the acoustic startle response. The pupillary light reflex is a parasympathetic autonomic reflex. Light signals stimulate photoreceptors in the retina which project, via melanopsin-containing intrinsically photosensitive retinal ganglion cells (ipRGCs), to the pretectal nucleus, a parasympathetic premotor nucleus: this leads to activation of the reflex pathway via the chain Edinger Westphal nucleus (preganglionic neurones) → ciliary ganglion (postganlionic neurones). The reflex response is the contraction of the smooth muscle fibres of the sphincter pupillae muscle, leading to pupil constriction (miosis). The locus coeruleus has inhibitory influence on the preganglionic neurones via a noradrenergic projection involving α2-adrenoceptors. As the locus coeruleus can be activated by the amygdala, it transmits conditioned fear signals to the Edinger Westphal nucleus, leading to the attenuation of the light reflex response by conditioned fear (“fear-inhibition”).
Paper: Modulation of physiological reflexes by pain: role of the locus coeruleus. Elemer Szabadi. Front Integr Neurosci. 2012;6:94. PMC3474280, F1
Pathway figure: Central position of the locus coeruleus in relation to the acoustic startle reflex and pupillary light reflex pathways
